MNXR188021: glycine hydroxymethyltransferase

Reaction: a tetrahydrofolate (MNXM13027) + L-serine (MNXM737787) = glycine (MNXM29) + H2O (WATER)
Not balanced or not checked.
Compounds:
- a tetrahydrofolate (MNXM13027; metacycM:THF-GLU-N), C19H21N7O5*, charge -1, SMILES [*]C(=O)CC[C@H](NC(=O)C1=CC=C(NC[C@H]2CNC3=C(N2)C(=O)NC(N)=N3)C=C1)C(=O)[O-]
- L-serine (MNXM737787; chebi:33384), C3H7NO3, charge 0, SMILES [NH3+][C@@H](CO)C(=O)[O-]
- glycine (MNXM29; chebi:57305), C2H5NO2, charge 0, SMILES [NH3+]CC(=O)[O-]
- H2O (WATER; mnx:WATER), H2O, charge 0, SMILES [H]O[H]
EC numbers: 2.1.2.1 (glycine hydroxymethyltransferase)

The same reaction in each source database:
- ModelSEED rxn48466: L-Serine + THF-GLU-N = H2O + Glycine
